Menaquinone biosynthesis in Escherichia coli (strain ATCC 8739 / DSM 1576 / NBRC 3972 / NCIMB 8545 / WDCM 00012 / Crooks)

Class: Quinol/quinone metabolism

Member: o-succinylbenzoate synthase, gene menC (EcolC_1387), UniProt B1IXS5, EC 4.2.1.113
  (1R,6R)-6-hydroxy-2-succinyl-cyclohexa-2,4-diene-1-carboxylate = 2-succinylbenzoate + H2O [RHEA:10196]
  Cofactors: a divalent metal cation
  Evidence for the pathway: by sequence model
Member: 2-succinyl-5-enolpyruvyl-6-hydroxy-3-cyclohexene-1-carboxylate synthase, gene menD (EcolC_1384), UniProt B1IXS2, EC 2.2.1.9
  isochorismate + 2-oxoglutarate + H(+) = 5-enolpyruvoyl-6-hydroxy-2-succinyl-cyclohex-3-ene-1-carboxylate + CO2 [RHEA:25593]
  Cofactors: Mg(2+), Mn(2+), thiamine diphosphate
  Evidence for the pathway: by sequence model
Member: 2-succinyl-6-hydroxy-2,4-cyclohexadiene-1-carboxylate synthase, gene menH (EcolC_1385), UniProt B1IXS3, EC 4.2.99.20
  5-enolpyruvoyl-6-hydroxy-2-succinyl-cyclohex-3-ene-1-carboxylate = (1R,6R)-6-hydroxy-2-succinyl-cyclohexa-2,4-diene-1-carboxylate + pyruvate [RHEA:25597]
  Function: Catalyzes a proton abstraction reaction that results in 2,5-elimination of pyruvate from 2-succinyl-5-enolpyruvyl-6-hydroxy-3-cyclohexene-1-carboxylate (SEPHCHC) and the formation of 2-succinyl-6-hydroxy-2,4-cyclohexadiene-1-carboxylate (SHCHC).
  Evidence for the pathway: by sequence model

Sub-pathway: menaquinol from 1,4-dihydroxy-2-naphthoate
Step 2 of 2: Ubiquinone/menaquinone biosynthesis C-methyltransferase UbiE, gene ubiE (EcolC_4175), UniProt B1IW72, EC 2.1.1.163, 2.1.1.201
  a 2-demethylmenaquinol + S-adenosyl-L-methionine = a menaquinol + S-adenosyl-L-homocysteine + H(+) [RHEA:42640]
  a 2-methoxy-6-(all-trans-polyprenyl)benzene-1,4-diol + S-adenosyl-L-methionine = a 5-methoxy-2-methyl-3-(all-trans-polyprenyl)benzene-1,4-diol + S-adenosyl-L-homocysteine + H(+) [RHEA:28286]
  Function: Methyltransferase required for the conversion of demethylmenaquinol (DMKH2) to menaquinol (MKH2) and the conversion of 2-polyprenyl-6-methoxy-1,4-benzoquinol (DDMQH2) to 2-polyprenyl-3-methyl-6-methoxy-1,4-benzoquinol (DMQH2).
  Evidence for the pathway: by sequence model
